Compound: Synephrine
KEGG compound C04548
Also called: (+/-)-Synephrine; 1-(4-Hydroxyphenyl)-2-(methylamino)ethanol

Properties
* Formula: C9H13NO2
* Exact mass: 167.0946
* Mol weight: 167.205

Comment
* (-)-Synephrine
* Same as: D07148

Cross-references
* CAS: 94-07-5
* PubChem: 7154
* ChEBI: 29081
* NIKKAJI: J8.617G
